Category: Epidermal growth factor receptor (EGFR)
Organism: Homo sapiens
Source: NetPath pathway

Members (465):
1. ABI1, ABL1, ABL2, ACP1, ACTA2, ACTB, ACTN1, ACTN4, ACTR2, ACTR3, ADAM17, ADAM9, AFAP1L2, AHCYL1, AHNAK, AKT1, ALB, ALDOA, ANKS1A, ANTXR1, ANXA1, ANXA2, ANXA4, AP2A1, AP2B1, AP2S1, APLP2, APP, APPL1, APPL2, ARAF, ARAP1, ARF4, ARHGAP32, ARHGAP5, ARHGEF4, ARHGEF5, ARHGEF7, ASAP1, ASAP3, ATF1, ATP1A1, ATP5F1C, ATXN2, AXL, BAD, BAIAP2, BAIAP2L1, BCAR1, BCAR3
2. BCL2, BRAF, CALCOCO2, CALD1, CALM1, CALM2, CALM3, CAMK2A, CASKIN2, CASP9, CAV1, CAV2, CAVIN1, CAVIN2, CBL, CBLB, CBLC, CC2D1A, CCDC50, CD59, CDC42, CDH1, CDH2, CDH3, CDK1, CDK2, CDK5, CDKN3, CDV3, CEACAM1, CEBPA, CEBPB, CFL1, CLTA, CLTC, COL17A1, CREB1, CRIM1, CRK, CRKL, CSK, CSTB, CTBP1, CTNNAL1, CTNND1, CTTN, CYLD, DAB2, DAPP1, DCBLD2
3. DDX3X, DDX6, DLG3, DNM1, DOCK1, DOCK4, DOK1, DOK2, DSG2, DSP, DUSP1, DYNLL1, DYRK1A, DYRK1B, DYRK3, DYRK4, EEF1A1, EEF1A2, EFNB2, EGF, EGFR, EIF4EBP1, EIF4G1, ELF3, ELK1, ELK4, ELMO2, ENO1, ENSA, EPHA1, EPHA2, EPHA4, EPHB1, EPHB2, EPHB3, EPHB4, EPN1, EPN2, EPN3, EPPK1, EPS15, EPS15L1, EPS8, ERBB2, ERBB3, ERRFI1, ESYT1, FLNB, FLOT1, FLOT2
4. FOS, FOXO1, FOXO4, FRK, FRS2, FRS3, FYN, GAB1, GAB2, GAREM1, GIT1, GIT2, GJA1, GPRC5A, GRB10, GRB14, GRB2, GRB7, GRK2, GSK3A, GSK3B, GSN, H3-4, HAT1, HDAC1, HGS, HIP1, HIPK2, HIPK3, HNRNPA1, HNRNPDL, HNRNPR, HRAS, HSPA4, HSPE1, HTT, HUWE1, IL17RD, INPPL1, INSR, IQGAP1, IRS2, ITCH, ITGA3, ITGB1, ITGB4, ITLN2, ITSN2, JAK1, JAK2
5. JUN, JUND, JUP, KHDRBS1, KIAA1217, KIRREL1, KIT, KLF11, KRAS, KRT17, KRT18, KRT5, KRT6A, KRT7, KRT8, KSR1, LAPTM4A, LCK, LDHA, LDLR, LIMD1, LPP, LSR, LYN, MAGI1, MAP2K1, MAP2K2, MAP2K3, MAP2K5, MAP2K7, MAP3K1, MAP3K14, MAP3K2, MAP3K3, MAP3K4, MAP4K1, MAP4K5, MAPK1, MAPK14, MAPK3, MAPK7, MAPK8, MAPK9, MARVELD2, MCF2, MET, MINK1, MPRIP, MPZL1, MTA2
6. MTOR, MVP, MYC, MYH9, MYL12B, MYO6, NCK1, NCK2, NCOA3, NEDD4, NEDD9, NFKB1, NOS3, OTUD6B, PAK1, PARD3, PDCD6IP, PDGFRB, PDLIM1, PDLIM4, PDPK1, PDZD11, PEAK1, PEBP1, PFN1, PGAM1, PHLDB2, PHLPP1, PHPT1, PIAS3, PIK3C2B, PIK3CA, PIK3CB, PIK3CD, PIK3CG, PIK3R1, PIK3R2, PIK3R3, PITPNA, PKN2, PKP2, PKP3, PKP4, PLCE1, PLCG1, PLCG2, PLD1, PLD2, PLEC, PLEKHA5
7. PLEKHA6, PLEKHN1, PLSCR1, PPP1R12A, PPP1R14B, PPP2R3A, PRAG1, PRKAA1, PRKAA2, PRKAR1A, PRKCA, PRKCB, PRKCD, PRKCG, PRKCI, PRKCZ, PRKD1, PRKX, PRP4K, PTEN, PTK2, PTK2B, PTK6, PTPN1, PTPN11, PTPN12, PTPN18, PTPN23, PTPN5, PTPN6, PTPRA, PTPRE, PTPRF, PTPRK, PTPRR, PTTG1IP, PXN, PYGB, RAB5A, RAC1, RACGAP1, RAF1, RALA, RALB, RALBP1, RALGDS, RAP1A, RASA1, RBBP7, RBCK1
8. RBM3, RELA, REPS1, REPS2, RFXANK, RGS16, RHOA, RICTOR, RIN1, RIPK1, RPL30, RPLP0, RPS10, RPS2, RPS27L, RPS6KA1, RPS6KA2, RPS6KA3, RPS6KA5, RPS6KB1, S100A10, S100A11, S100A14, SCAMP3, SCRIB, SDC1, SDC3, SDC4, SDCBP, SERPINB3, SFPQ, SH2B1, SH2D2A, SH2D3C, SH3BGRL, SH3GL2, SH3GL3, SH3KBP1, SHB, SHC1, SIAH1, SIAH2, SIRPA, SLC12A7, SLC25A6, SLC38A2, SLC5A5, SLITRK6, SMAD2, SMAD3
9. SMU1, SNCA, SNRPD2, SNX33, SNX5, SOCS1, SOCS3, SOS1, SOS2, SP1, SPART, SPRY1, SPRY2, SPRY3, SPRY4, SRC, SRI, STAM, STAM2, STAMBP, STAT1, STAT2, STAT3, STAT5A, STAT5B, STIP1, STK11, STX4, STXBP1, TAGLN2, TFG, TFRC, TGIF1, TJP2, TKT, TLN1, TNIP1, TNS1, TNS3, TNS4, TOLLIP, TOM1, TOM1L1, TOM1L2, TP53, TRIM29, TRIP6, TRPM6, TYK2, UBASH3B
10. UBB, USP31, USP6NL, VASP, VAV1, VAV2, VAV3, VCL, VIM, WASL, WBP2, WNK1, YWHAZ, ZDHHC5, ZFYVE16